Automatic matches of the figure's words to Homo sapiens gene names (unchecked): TLR4, TNFRSF19, APC, BTRC
Automatic matches of the figure's words to Mus musculus gene names (unchecked): Tlr4, Tnfrsf19, lgr, Apc, Btrc, ac

Caption: Current knowledge on the cell type/context-dependent regulation of NF-κB signaling by Wnt/β-catenin pathway. Boxes in red and green colors indicate negative and positive regulations, respectively. Box 1: inhibition of NF-κB nuclear translocation by β-catenin-mediated sequestration or upregulation of IκB; Box 2: downregulation of TLR4 expression by β-catenin; Box 3: repression of NF-κB target gene expression through recruitment of corepressor at NF-κB-binding elements; Box 4: downregulation of NF-κB target gene expression through inhibition of CBP-mediated acetylation of NF-κB; Box 5: induction of p38 activity and p38-mediated NF-κB activation by β-catenin; Box 6: promotion of βTrCP-mediated IκB degradation through transcriptional upregulation of CRDBP by Wnt/β-catenin and CRD-BP-mediated BTRC (βTrCP) mRNA stabilization; Box 7: induction of NF-κB activity through transcriptional upregulation of TNFRSF19 mRNA; and Box 8: enhancement of NF-κB target gene expression through cooperation of β-catenin:TCF/LEF and NF-κB transcriptional complexes. PAMPs, pathogen-associated molecular patterns; DAMPs, danger-associated molecular pattern molecules; β-Cat, β-catenin; P, phospho; ac, acetyl.
Paper: Crosstalk between Wnt/β-Catenin and NF-κB Signaling Pathway during Inflammation. Bin Ma, et al. Front Immunol. 2016;7:378. PMC5031610, F1
Pathway figure: Current knowledge on the cell type/context-dependent regulation of NFKB signaling by Wnt/Beta-catenin pathway
